Reaction: 3-Isopropylmalate <-> H2O + 2-Isopropylmaleate (SABIO-RK)
Pathways: 2-Oxocarboxylic acid metabolism; Biosynthesis of secondary metabolites; Metabolic pathways; Valine, leucine and isoleucine biosynthesis; Valine, leucine and isoleucine degradation
KEGG Reaction: R04001
MetaNetX Reaction: MNXR100827
Rhea Reaction: 10679
MetaCyc Reaction: RXN-8991

Methanocaldococcus jannaschii: 3-isopropylmalate dehydratase (EC 4.2.1.33), leuD (Q58673), leuC (P81291), leuC (P81291). Source: Enzymology and evolution of the pyruvate pathway to 2-oxobutyrate in Methanocaldococcus jannaschii (PMID 17449626).
  3-Isopropylmalate => H2O + 2-Isopropylmaleate; rate law Michaelis-Menten; recombinant; pH 7.5, 60 °C; Km(3-Isopropylmalate) 3.9e-05 ± 7e-06 M, kcat 1.9 ± 0.1 s^-1, kcat/Km(3-Isopropylmalate) 5e+04 M^-1 s^-1, concentration(unknown compound) 0.0025 to 0.01 mg/ml, Vmax 3e-05 ± 1.667e-06 mol s^-1 g^-1